MNXR173543: R08054

Reaction: N(6)-(dimethylallyl)adenosine 5'-diphosphate (MNXM2845) + Reduced flavoprotein (MNXM728241) + O2 (MNXM735438) = 9-ribosyl-trans-zeatin 5'-diphosphate (MNXM3721) + Oxidized flavoprotein (MNXM729105) + H2O (WATER)
Not balanced or not checked.
Compounds:
- N(6)-(dimethylallyl)adenosine 5'-diphosphate (MNXM2845; chebi:73533), C15H20N5O10P2, charge -3, SMILES CC(C)=CCNC1=NC=NC2=C1N=CN2[C@@H]1O[C@H](COP(=O)([O-])OP(=O)([O-])[O-])[C@@H](O)[C@H]1O
- Reduced flavoprotein (MNXM728241; seedM:cpd12238)
- O2 (MNXM735438; chebi:15379), O2, charge 0, SMILES O=O
- 9-ribosyl-trans-zeatin 5'-diphosphate (MNXM3721; chebi:87950), C15H20N5O11P2, charge -3, SMILES C/C(=C\CNC1=NC=NC2=C1N=CN2[C@@H]1O[C@H](COP(=O)([O-])OP(=O)([O-])[O-])[C@@H](O)[C@H]1O)CO
- Oxidized flavoprotein (MNXM729105; seedM:cpd12264)
- H2O (WATER; mnx:WATER), H2O, charge 0, SMILES [H]O[H]

The same reaction in each source database:
- ModelSEED rxn15713 (R08054): O2 + Reduced flavoprotein + Isopentenyl-ADP = H2O + Oxidized flavoprotein + trans-Zeatin riboside diphosphate
